MAGEE1
Organism: Homo sapiens
Identifier: Q9HCI5
Protein name: Melanoma-associated antigen E1

Regulation collected from pathway and interaction resources:
Signalling regulators without a cited paper, each activates MAGEE1: ERCC5 [Wang]
Binding partners, no direction known: EID2B [HINT, HuRI, IntAct; PMID 33961781, 28514442, 32296183]; MCC [HINT, HuRI, IntAct; PMID 33961781, 32296183]; USP7 [HINT, HPRD, SPIKE; PMID 35044719, 16713569]

Intercellular roles and location: intracellular, plasma membrane, receptor